# arcA

Organism: Escherichia coli K-12 MG1655
Source: RegulonDB 14.5
Location: 4639590-4640306, reverse strand
Promoter sequences: the transcription start is the capital letter

Genes in order:
1. arcA (b4401): DNA-binding transcriptional dual regulator ArcA

Transcription units:
- arcA, from promoter arcAp1 (sigma70), start -202 from arcA, sequence ttgggtgtccggcccctcttagcctgttatgttgctgttaaaatggttaggatgacagccGtttttgacactgtcgggtcc; activated by FNR; ends at a mapped terminator. Unrated evidence, PMID 8022271, 15988767, 23563322, 21272324, 23274360, 28923010.
- arcA, from promoter arcAp2 (sigma70), start -206 from arcA, sequence tttattgggtgtccggcccctcttagcctgttatgttgctgttaaaatggttaggatgacAgccgtttttgacactgtcgg; ends at a mapped terminator. Unrated evidence, PMID 8022271, 23274360, 21272324.
- arcA, from promoter arcAp3 (sigma70), start -229 from arcA, sequence gatatatgtcaacgaagcgtagttttattgggtgtccggcccctcttagcctgttatgttGctgttaaaatggttaggatg; repressed by FNR; ends at a mapped terminator. Unrated evidence, PMID 8022271, 23274360, 21272324.
- arcA, from promoter arcAp4 (sigma70), start -293 from arcA, sequence tgacgaaagctagcatttagatacgatgatttcatcaaactgttaacgtgctacaattgaActtgatatatgtcaacgaag; ends at a mapped terminator. Unrated evidence, PMID 8022271, 23274360, 21272324.
- arcA, from promoter arcAp6 (sigma70), start -382 from arcA, sequence ggataattttataaaaaataaatctcgacaattggattcaccacgtttattagttgtatgAtgcaactagttggattatta; ends at a mapped terminator. Unrated evidence, PMID 8022271, 23274360, 21272324.
- arcA, from promoter arcAp7 (sigma70), start -495 from arcA, sequence taacgtaagtcgcagaaaaagccctttacttagcttaaaaaaggctaaactatttcctgaCtgtactaacggttgagttgt; ends at a mapped terminator. Unrated evidence, PMID 8022271, 23274360, 21272324.
- arcA, from promoter arcAp5 (sigma70), start -375 from arcA, sequence tttataaaaaataaatctcgacaattggattcaccacgtttattagttgtatgatgcaacTagttggattattaaaataat; ends at a mapped terminator. Unrated evidence, PMID 8022271, 23274360, 21272324.
